Organism: Thermus thermophilus (strain ATCC BAA-163 / DSM 7039 / HB27)

Sub-pathway: 5-amino-1-(5-phospho-D-ribosyl)imidazole from N(2)-formyl-N(1)-(5-phospho-D-ribosyl)glycinamide
Step 1 of 2: Phosphoribosylformylglycinamidine synthase subunit PurL, gene purL (TT_C1155), UniProt Q72IH7, EC 6.3.5.3
  N(2)-formyl-N(1)-(5-phospho-beta-D-ribosyl)glycinamide + L-glutamine + ATP + H2O = 2-formamido-N(1)-(5-O-phospho-beta-D-ribosyl)acetamidine + L-glutamate + ADP + phosphate + H(+) [RHEA:17129]
  Location: Cytoplasm
  Function: Part of the phosphoribosylformylglycinamidine synthase complex involved in the purines biosynthetic pathway. Catalyzes the ATP-dependent conversion of formylglycinamide ribonucleotide (FGAR) and glutamine to yield formylglycinamidine ribonucleotide (FGAM) and glutamate. The FGAM synthase complex is composed of three subunits. PurQ produces an ammonia molecule by converting glutamine to glutamate. PurL transfers the ammonia molecule to FGAR to form FGAM in an ATP-dependent manner. PurS interacts with PurQ and PurL and is thought to assist in the transfer of the ammonia molecule from PurQ to PurL.
  Evidence for the pathway: by sequence model
Step 1 of 2: Phosphoribosylformylglycinamidine synthase subunit PurQ, gene purQ (TT_C1153), UniProt Q72IH9, EC 6.3.5.3, 3.5.1.2
  N(2)-formyl-N(1)-(5-phospho-beta-D-ribosyl)glycinamide + L-glutamine + ATP + H2O = 2-formamido-N(1)-(5-O-phospho-beta-D-ribosyl)acetamidine + L-glutamate + ADP + phosphate + H(+) [RHEA:17129]
  L-glutamine + H2O = L-glutamate + NH4(+) [RHEA:15889]
  Location: Cytoplasm
  Evidence for the pathway: by sequence model

Pathway: IMP biosynthesis via de novo pathway (purine metabolism) in Thermus thermophilus (strain ATCC BAA-163 / DSM 7039 / HB27).
